Pcbp3 (MGI:MGI:1890470)
Organism: Mus musculus
Type: Gene Ontology causal activity model

Annotated activities:
- Pcbp3 has C-rich single-stranded DNA binding [direct assay: PMID 22521865]
- Pcbp3 acts causally upstream of or within negative regulation of transcription by RNA polymerase II [direct assay: PMID 22521865]